Dlx2 (MGI:MGI:94902)
Organism: Mus musculus
Type: Gene Ontology causal activity model

Annotated activities:
- Dlx2 has DNA binding [direct assay: PMID 9415433]
- Dlx2 has chromatin binding [direct assay: PMID 14769946]
- Dlx2 acts causally upstream of or within negative regulation of Notch signaling pathway [genetic interaction: PMID 23042297]
- Dlx2 acts causally upstream of or within negative regulation of transcription by RNA polymerase II (input Olig2) [genetic interaction: PMID 17678855]
- Dlx2 acts causally upstream of or within odontogenesis of dentin-containing tooth [genetic interaction: PMID 9187081]
- Dlx2 acts causally upstream of or within negative regulation of oligodendrocyte differentiation [genetic interaction: PMID 17678855, PMID 23042297]
- Dlx2 acts causally upstream of or within proximal/distal pattern formation (occurs in 1st branchial arch) [mutant phenotype: PMID 9187081]
- Dlx2 acts causally upstream of or within cartilage development (results in development of basisphenoid cartilage condensation) [mutant phenotype: PMID 7590232]
- Dlx2 acts causally upstream of or within positive regulation of transcription by RNA polymerase II (input Dlx5) [genetic interaction: PMID 16705037]
- Dlx2 acts causally upstream of or within proximal/distal pattern formation (occurs in 2nd branchial arch) [genetic interaction: PMID 9187081]
- Dlx2 acts causally upstream of or within cartilage development (results in development of stapes cartilage condensation) [mutant phenotype: PMID 7590232]
- Dlx2 acts causally upstream of or within embryonic cranial skeleton morphogenesis [mutant phenotype: PMID 7590232]
- Dlx2 acts causally upstream of or within embryonic skeletal system development (results in development of temporal bone) [mutant phenotype: PMID 9187081]
- Dlx2 acts causally upstream of or within positive regulation of transcription by RNA polymerase II (input Dlx6) [genetic interaction: PMID 16705037]
- Dlx2 acts causally upstream of or within regulation of transcription by RNA polymerase II [genetic interaction: PMID 22920256]
- Dlx2 acts causally upstream of or within branching morphogenesis of a nerve [mutant phenotype: PMID 7590232]
- Dlx2 acts causally upstream of or within cerebral cortex GABAergic interneuron differentiation (occurs in cerebral cortex; results in acquisition of features of interneuron) [genetic interaction: PMID 15028753]
- Dlx2 acts causally upstream of or within regulation of transcription by RNA polymerase II (part of forebrain neuron fate commitment) [genetic interaction: PMID 17678855]
- Dlx2 acts causally upstream of or within embryonic skeletal system development (results in development of incus) [genetic interaction: PMID 9187081]
- Dlx2 acts causally upstream of or within cell differentiation (occurs in telencephalon; results in acquisition of features of neuroblast (sensu Vertebrata)) [mutant phenotype: PMID 12397111]
- Dlx2 acts causally upstream of or within hippocampus development (results in development of hippocampus) [genetic interaction: PMID 11163262]
- Dlx2 acts causally upstream of or within cerebral cortex GABAergic interneuron fate commitment (occurs in cerebral cortex; results in commitment to GABAergic neuron) [genetic interaction: PMID 17678855]
- Dlx2 acts causally upstream of or within cerebral cortex GABAergic interneuron differentiation (occurs in cerebral cortex; results in acquisition of features of GABAergic neuron) [genetic interaction: PMID 15028753]
- Dlx2 acts causally upstream of or within cartilage development (results in development of incus cartilage condensation) [mutant phenotype: PMID 7590232]
- Dlx2 acts causally upstream of or within embryonic skeletal system development (results in development of chondrocranium) [genetic interaction: PMID 9187081]
- Dlx2 acts causally upstream of or within embryonic skeletal system development (results in development of stapes) [genetic interaction: PMID 9187081]
- Dlx2 acts causally upstream of or within subpallium development (results in development of corpus striatum) [genetic interaction: PMID 23042297]
- Dlx2 acts causally upstream of or within olfactory bulb development (results in development of main olfactory bulb) [mutant phenotype: PMID 7590232]
- Dlx2 acts causally upstream of or within forebrain neuron differentiation (occurs in hippocampus; results in acquisition of features of GABAergic neuron) [genetic interaction: PMID 11163262]
- Dlx2 has protein binding; input Ncoa2 [physical interaction: PMID 11675124]
- Dlx2 has single-stranded RNA binding; input http://www.ebi.ac.uk/cgi-bin/emblfetch?style=html&Submit=Go&id=AK038694 [physical interaction: PMID 16705037]
Other statements:
- Dlx2 (located in nucleus (part of forebrain)) [direct assay: PMID 10516593]
- Dlx2 (located in nucleus) [direct assay: PMID 12397111]